Decreased, Progesterone from corpus luteum
Key event 749, AOP-Wiki

Level of organisation: Tissue
Organ: corpus luteum
Component: process progesterone secretion (GO:0042701), object progesterone (CHEBI:17026), action decreased
Upstream events: Agonism, Estrogen receptor
Downstream events: Increase, Hyperplasia (glandular epithelial cells of endometrium)

Part of:
- Increased dopaminergic activity leading to endometrial adenocarcinomas (in Wistar rat) (AOP 112, as key event)

How it works:
This key event is commonly measured using the E2/P4 ratio.